Regulators of electron transport

Organism: Bacillus subtilis 168
Source: SubtiWiki functional category

Genes and their functions:
- arfM (BSU_37290): regulation of anaerobic genes
- fnr (BSU_37310): regulation of anaerobiosis, fermentation and overflow metabolism
   product: transcription regulator (Crp family)
   cofactors: [4Fe-4S] cluster [PMID 29292548]
   effectors: contains an iron-sulfur cluster
   localization: cytoplasm (according to Swiss-Prot)
- resD (BSU_23120): regulation of aerobic and anaerobic respiration
   product: two-component response regulator (OmpR family)
   effectors: phosphorylation likely affects DNA-binding activity
   modification: phosphorylated by resE on an Asp residue
   localization: cytoplasm (according to Swiss-Prot)
- resE (BSU_23110): regulation of aerobic and anaerobic respiration
   product: two-component sensor kinase
   reaction: autophosphorylation, phosphorylation of resD; ATP + protein L-histidine => ADP + protein N-phospho-L-histidine (according to UniProt)
   modification: autophosphorylation on a His residue
   localization: cell membrane (according to UniProt)
- rex (BSU_05970): regulation of fermentation and anaerobic respiration
   product: transcriptional repressor
   effectors: NADH (indication of low oxygen concentration) releases Rex from DNA [PMID 18485070], Rex has a very high affinity for NADH
   localization: cytoplasm (according to Swiss-Prot)

Parent categories: Metabolism > Electron transport and ATP synthesis
